MNXR131639: deoxyribose-phosphate aldolase

Reaction: D-glyceraldehyde + acetaldehyde = 2-deoxy-alpha-D-ribopyranose
Mass and charge balanced.
Compounds:
- D-glyceraldehyde (MNXM435; chebi:17378), C3H6O3, charge 0, SMILES O=C[C@H](O)CO
- acetaldehyde (MNXM75; chebi:15343), C2H4O, charge 0, SMILES CC=O
- 2-deoxy-alpha-D-ribopyranose (MNXM731175; chebi:27806), C5H10O4, charge 0, SMILES O[C@@H]1C[C@H](O)[C@H](O)CO1
EC numbers: 4.1.2.4 (deoxyribose-phosphate aldolase)

The same reaction in each source database:
- SABIO-RK 12969: 2-Deoxy-D-ribose = Acetaldehyde + D-Glyceraldehyde
